Text mining of the figure suggests these Homo sapiens genes: EEF2, ATF2, ELK1

Caption: The four p38 MAPK isoforms are p38α, p38β, p38γ, and p38δ. Solid lines denote activated proteins, and dotted lines denote partially activated proteins. MNK: mitogen-activated protein kinase-interacting protein; MSK: mitogen- and stress-activated protein kinase; cPLA2: cytosolic phospholipase A2; ATF2: the activating transcription factor 2; Elk-1: the [erythroblast transformation specific (ETS)] like-1 protein; SAP1: stress-activated protein 1; PSD: postsynaptic density proteins; eEF2: eukaryotic elongation factor 2.
Paper: Effect of Acupuncture on the p38 Signaling Pathway in Several Nervous System Diseases: A Systematic Review. Tzu-Hsuan Wei, et al. Int J Mol Sci. 2020 Jul;21(13):4693. PMC7370084, F3
Pathway figure: Four p38 MAPK isoforms are p38A, p38B, p38G, and p38D
